(aminomethyl)phosphonate degradation in Arabidopsis thaliana
Subsystem of Published model iRS1597, a genome-scale metabolic model of Arabidopsis thaliana. It holds 1 reaction and 5 genes.
The model file names no subsystems; reactions are grouped by the subsystem or pathway that their identifiers have in BiGG, VMH, KEGG or MetaCyc, so a group may be only a fragment of its pathway.

1. diphosphate phosphohydrolase;
   H2O + Diphosphate → 2 Orthophosphate  (cytoplasm)
   Genes: PPa1 [AT1G01050] or PPa2 [AT2G18230] or PPa3 [AT2G46860] or PPa4 [AT3G53620] or PPa5 [AT4G01480]

Genes: PPa1, PPa2, PPa3, PPa4, PPa5